# SCF-Hrt3 ubiquitin ligase complex
Organism: Saccharomyces cerevisiae S288C
Complex Portal accession: CPX-3255
Assembly: Heteropentamer

SCF-Hrt3 is a member of the SCF (Skp1-Cullin-F-box) E3 ubiquitin ligase family, in which the F-box protein, Hrt3, forms the substrate recognition subunit. The complex is involved in the cellular response to methylmercury. The complex may form a homodimer.

Gene Ontology: SCF ubiquitin ligase complex (GO:0019005); ubiquitin-dependent protein catabolic process (GO:0006511); ubiquitin protein ligase activity (GO:0061630); cellular response to methylmercury (GO:0071406)

Components:
CDC34 (Ubiquitin-conjugating enzyme E2-34 kDa, UniProt P14682), 1 copy
SKP1 (Suppressor of kinetochore protein 1, UniProt P52286), 1 copy
HRT1 (RING-box protein HRT1, UniProt Q08273), 1 copy
CDC53 (Cell division control protein 53, UniProt Q12018), 1 copy
HRT3 (F-box protein HRT3, UniProt Q12347), 1 copy

EC: 6.3.2.19
Evidence: biological system reconstruction evidence based on inference from background scientific knowledge used in manual assertion (ECO:0005547)
References: PMID 15571813, PMID 15688063, PMID 14747994, PMID 17141224